Organism: Lactobacillus delbrueckii subsp. bulgaricus (strain ATCC BAA-365 / Lb-18)

Sub-pathway: 5-amino-1-(5-phospho-D-ribosyl)imidazole from N(2)-formyl-N(1)-(5-phospho-D-ribosyl)glycinamide
Step 1 of 2: Phosphoribosylformylglycinamidine synthase subunit PurL, gene purL (LBUL_1335), UniProt Q049L7, EC 6.3.5.3
  N(2)-formyl-N(1)-(5-phospho-beta-D-ribosyl)glycinamide + L-glutamine + ATP + H2O = 2-formamido-N(1)-(5-O-phospho-beta-D-ribosyl)acetamidine + L-glutamate + ADP + phosphate + H(+) [RHEA:17129]
  Location: Cytoplasm
  Evidence for the pathway: by sequence model
Step 2 of 2: Phosphoribosylformylglycinamidine cyclo-ligase, gene purM (LBUL_1333), UniProt Q049L9, EC 6.3.3.1
  2-formamido-N(1)-(5-O-phospho-beta-D-ribosyl)acetamidine + ATP = 5-amino-1-(5-phospho-beta-D-ribosyl)imidazole + ADP + phosphate + H(+) [RHEA:23032]
  Location: Cytoplasm
  Evidence for the pathway: by sequence model

Sub-pathway: 5-formamido-1-(5-phospho-D-ribosyl)imidazole-4-carboxamide from 5-amino-1-(5-phospho-D-ribosyl)imidazole-4-carboxamide (10-formyl THF route)
Step 1 of 1: Bifunctional purine biosynthesis protein PurH, gene purH (LBUL_1331), UniProt Q049M1, EC 2.1.2.3, 3.5.4.10
  (6R)-10-formyltetrahydrofolate + 5-amino-1-(5-phospho-beta-D-ribosyl)imidazole-4-carboxamide = 5-formamido-1-(5-phospho-D-ribosyl)imidazole-4-carboxamide + (6S)-5,6,7,8-tetrahydrofolate [RHEA:22192]
  IMP + H2O = 5-formamido-1-(5-phospho-D-ribosyl)imidazole-4-carboxamide [RHEA:18445]
  Evidence for the pathway: by sequence model

Sub-pathway: IMP from 5-formamido-1-(5-phospho-D-ribosyl)imidazole-4-carboxamide
Step 1 of 1: Bifunctional purine biosynthesis protein PurH, gene purH (LBUL_1331), UniProt Q049M1, EC 2.1.2.3, 3.5.4.10
  (6R)-10-formyltetrahydrofolate + 5-amino-1-(5-phospho-beta-D-ribosyl)imidazole-4-carboxamide = 5-formamido-1-(5-phospho-D-ribosyl)imidazole-4-carboxamide + (6S)-5,6,7,8-tetrahydrofolate [RHEA:22192]
  IMP + H2O = 5-formamido-1-(5-phospho-D-ribosyl)imidazole-4-carboxamide [RHEA:18445]
  Evidence for the pathway: by sequence model

Pathway: IMP biosynthesis via de novo pathway (purine metabolism) in Lactobacillus delbrueckii subsp. bulgaricus (strain ATCC BAA-365 / Lb-18).
